Reaction: 2-(3,4-dihydroxybenzoyloxy)-4,6-dihydroxybenzoate + CO = quercetin + O2
Mass and charge balanced.
Compounds:
- 2-(3,4-dihydroxybenzoyloxy)-4,6-dihydroxybenzoate (MNXM3442; chebi:57628), C14H9O8, charge -1, SMILES O=C([O-])C1=C(OC(=O)C2=CC(O)=C(O)C=C2)C=C(O)C=C1O
- CO (MNXM726637; chebi:17245), CO, charge 0, SMILES [C-]#[O+]
- quercetin (MNXM620; chebi:57694), C15H9O7, charge -1, SMILES O=C1C(O)=C(C2=CC(O)=C(O)C=C2)OC2=C1C(O)=CC([O-])=C2
- O2 (MNXM735438; chebi:15379), O2, charge 0, SMILES O=O

The same reaction in each source database:
- BiGG: Carbon monoxide + 2 Protocatechoylphloroglucinolcarboxylate C14H7O8 = O2 O2 + Quercetin C15H7O7
- KEGG: Quercetin + Oxygen <=> 2-Protocatechoylphloroglucinolcarboxylate + CO
- MetaCyc: quercetin + dioxygen => 2-protocatechuoylphloroglucinolcarboxylate + carbon monoxide
- Rhea: quercetin + O2 = 2-(3,4-dihydroxybenzoyloxy)-4,6-dihydroxybenzoate + CO
- SABIO-RK: O2 + Quercetin = Carbon monoxide + 2-Protocatechoylphloroglucinolcarboxylate

Names: Quercetin 2 3 dioxygenase; quercetin:oxygen 2,3-oxidoreductase (decyclizing); quercetin 2,3-dioxygenase
EC numbers: 1.13.11.24 (quercetin 2,3-dioxygenase)
Source identifiers: BiGG Q23DO, KEGG R02156, MetaCyc QUERCETIN-23-DIOXYGENASE-RXN, Rhea 15381, SABIO-RK 2135
MetaNetX MNXR146196
